Target: TSG101
Organism: Homo sapiens
Identifier: Q99816
Protein name: Tumor susceptibility gene 101 protein

Regulation collected from pathway and interaction resources:
1. LRSAM1 (E3 ubiquitin-protein ligase LRSAM1) inhibits TSG101 [BioGRID, HINT, HPRD, HuRI, IntAct, LMPID, Lit-BM-17, SIGNOR, SPIKE; PMID 18077552, 15256501, 26811492, 16189514, 19549727, 25416956, 32296183, 19542561, 16713569]
2. MGRN1 (E3 ubiquitin-protein ligase MGRN1) activates TSG101 [HINT, IntAct, LMPID, Lit-BM-17, SIGNOR; PMID 17229889, 37219487, 19549727, 25416956, 19703557]
3. HCK (Tyrosine-protein kinase HCK) acts on TSG101 [HPRD, PhosphoPoint, SPIKE; PMID 12029088, 17145710]
4. TAL1 (T-cell acute lymphocytic leukemia protein 1) inhibits TSG101 [SIGNOR; PMID 17229889]
5. MAZ (Myc-associated zinc finger protein) induces transcription of TSG101 [TRRUST, DoRothEA confidence D; PMID 21556761]
6. TTF2 (Transcription termination factor 2) regulates transcription of TSG101 [TRRUST; PMID 21556761]
7. Small molecules without a cited paper, each acts on TSG101: 60700 [CancerDrugsDB]
8. Binding partners, no direction known: AJUBA [HINT, HuRI, IntAct; PMID 37219487, 32296183]; AR [HPRD, SPIKE; PMID 10508170, 16713569]; ARRDC1 [HINT, Lit-BM-17; PMID 21191027, 22315426, 33961781, 38270169]; CEP55 [ELM, HINT, HPRD, HuRI, IntAct, LMPID, Lit-BM-17, SPIKE; PMID 17853893, 18948538, 20176808, 17556548, 30217970, 33961781, 35271311, 16189514, 19549727, 25416956, 27107012, 32296183]; DMAP1 [HINT, HPRD, Lit-BM-17, SPIKE; PMID 10888872, 15033475, 17145710]; GGA1 [HPRD, SPIKE; PMID 15143060, 17145710]; GGA3 [HPRD, SPIKE; PMID 15039775, 17145710]; HAUS1 [HuRI, IntAct; PMID 25416956, 32296183]; HGS [BioGRID, DIP, HINT, HPRD, IntAct, LMPID, Lit-BM-17, SPIKE; PMID 17182674, 17320394, 21070952, 12802020, 12900394, 12900395, 14505570, 14519844, 17229889, 28581508, 35271311, 16189514, 31515488, 19542561, 27764233, 16713569]; IQGAP1 [HPRD, Lit-BM-17, SPIKE; PMID 17853893]; ITPRID2 [HINT, IntAct; PMID 35044719, 37219487]; KRT15 [HPRD, SPIKE; PMID 16189514]; KRT18 [HuRI, IntAct; PMID 19549727, 32296183]; KRT31 [HuRI, IntAct; PMID 25416956, 32296183]; MVB12A [HINT, Wang; PMID 24284069, 32424346, 35271311]; NR3C1 [HINT, HPRD, Lit-BM-17, SPIKE; PMID 10508170, 15657031, 16189514]; PDCD6IP [HINT, HPRD, IntAct, LMPID, Lit-BM-17; PMID 14505569, 14505570, 14519844, 16004603, 17174262, 17229889, 17350572, 18641129, 32917811, 37219487, 17853893, 19520058, 19542561, 20929444]; PDLIM7 [HuRI, IntAct; PMID 25416956, 32296183]; PPFIBP2 [HPRD, SPIKE; PMID 16189514]; ROCK1 [HPRD, Lit-BM-17, SPIKE; PMID 17853893]; SCAMP3 [HPRD, LMPID; PMID 19158374]; SNF8 [HINT, HPRD, Lit-BM-17; PMID 14505570, 16973552]; SYCE1 [HuRI, IntAct; PMID 25416956, 32296183]; TAX1BP1 [HuRI, IntAct; PMID 25416956, 32296183]; TNIP1 [HINT, HuRI, IntAct; PMID 33961781, 32296183]; TOM1L1 [DOMINO, HINT, HPRD, LMPID, SPIKE; PMID 15611048, 37219487, 18367816]; TP53 [HPRD, SPIKE; PMID 11172000, 16713569]; TSG101 [BioGRID, HINT, LMPID, Lit-BM-17; PMID 25330247, 12663786, 12900394, 14505570, 14519844, 16552148, 16973552, 32424346, 36949045, 12802020, 19549727]; UBC [BioGRID, HINT, Lit-BM-17, SPIKE; PMID 12006492, 15053872, 11916981, 17229889, 20654576, 26456826, 28190767, 35120596, 19542561]; VPS36 [HINT, HPRD, Lit-BM-17; PMID 14505570, 16973552, 27764233]
9. Binding partners, no direction known: VPS37A [HINT, HPRD, HuRI, IntAct, Lit-BM-17, Wang; PMID 15218037, 15240819, 24284069, 33961781, 35271311, 25416956, 32296183, 15604093, 21757351, 22405001]; VPS37B [HINT, HPRD, HuRI, IntAct, LMPID, Lit-BM-17, Wang; PMID 15218037, 15240819, 32424346, 35271311, 32296183, 22405001]; VPS37C [HINT, HPRD, HuRI, IntAct, Lit-BM-17, Wang; PMID 15509564, 24284069, 35271311, 25416956, 32296183, 21757351]; VPS37D [HINT, HPRD, Wang; PMID 15218037, 33961781]

Intercellular roles and location: intracellular, transmembrane
NetPath pathways: T Cell Receptor (TCR)